One subsystem of iY75_1357, a genome-scale metabolic model of Escherichia coli str. K-12 substr. W3110: 336 reactions and 243 genes (part 2 of 2).

reaction | equation | compartment | EC | gene rule | PMID
D-mannose transport via PEP:Pyr PTS (periplasm) | D-Mannose [periplasm] + Phosphoenolpyruvate [cytosol] → D-Mannose 6-phosphate [cytosol] + Pyruvate [cytosol] | several | - | Y7U_RS09525 and Y7U_RS09530 and Y7U_RS09535 and Y7U_RS12640 and Y7U_RS12645 | -
Maltose transport via PEP:Pyr PTS (periplasm) | Maltose [periplasm] + Phosphoenolpyruvate [cytosol] → Maltose 6'-phosphate [cytosol] + Pyruvate [cytosol] | several | - | Y7U_RS12650 and Y7U_RS08495 and Y7U_RS12640 and Y7U_RS12645 | -
L-glutamine transport via ABC system (periplasm) | ATP [cytosol] + L-Glutamine [periplasm] + H2O [cytosol] → ADP [cytosol] + L-Glutamine [cytosol] + H+ [cytosol] + Phosphate [cytosol] | several | 3.6.3.21 | glnH [Y7U_RS04215] and glnP [Y7U_RS04210] and glnQ [Y7U_RS04205] | -
2-O-alpha-mannosyl-D-glycerate transport via PEP:Pyr PTS (periplasm) | 2(alpha-D-Mannosyl)-D-glycerate [periplasm] + Phosphoenolpyruvate [cytosol] → 2(alpha-D-Mannosyl-6-phosphate)-D-glycerate [cytosol] + Pyruvate [cytosol] | several | - | Y7U_RS03795 and Y7U_RS12640 and Y7U_RS12645 | -
D-methionine transport via ABC system (periplasm) | ATP [cytosol] + H2O [cytosol] + D-Methionine [periplasm] → ADP [cytosol] + H+ [cytosol] + D-Methionine [cytosol] + Phosphate [cytosol] | several | - | Y7U_RS01005 and metN [Y7U_RS01010] and metQ [Y7U_RS01000] | -
Nicotinic acid uptake (periplasm) | Nicotinate [periplasm] → Nicotinate [cytosol] | several | - | - | -
L-methionine transport via ABC system (periplasm) | ATP [cytosol] + H2O [cytosol] + L-Methionine [periplasm] → ADP [cytosol] + H+ [cytosol] + L-Methionine [cytosol] + Phosphate [cytosol] | several | - | Y7U_RS01005 and metN [Y7U_RS01010] and metQ [Y7U_RS01000] | -
Manganese (Mn+2) transport in via proton symport (periplasm) | H+ [periplasm] + Manganese [periplasm] → H+ [cytosol] + Manganese [cytosol] | several | - | Y7U_RS12515 | -
Methanesulfonate transport via ABC system (periplasm) | ATP [cytosol] + H2O [cytosol] + Methanesulfonate [periplasm] → ADP [cytosol] + H+ [cytosol] + Methanesulfonate [cytosol] + Phosphate [cytosol] | several | - | Y7U_RS04860 and ssuB [Y7U_RS04845] and ssuC [Y7U_RS04850] | -
S-methylmethionine permease (periplasm) | H+ [periplasm] + S-Methyl-L-methionine [periplasm] → H+ [cytosol] + S-Methyl-L-methionine [cytosol] | several | - | Y7U_RS01340 | -
NMN transport via NMN glycohydrolase (periplasm) | H2O [cytosol] + NMN [periplasm] → H+ [cytosol] + Nicotinamide [cytosol] + Alpha-D-Ribose 5-phosphate [cytosol] | several | 3.2.2.14 | - | -
Mannitol transport via PEP:Pyr PTS (periplasm) | D-Mannitol [periplasm] + Phosphoenolpyruvate [cytosol] → D-Mannitol 1-phosphate [cytosol] + Pyruvate [cytosol] | several | - | Y7U_RS19125 and Y7U_RS12640 and Y7U_RS12645 | -
Phenylacetaldehyde reversible transport via proton symport (periplasm) | H+ [periplasm] + Phenylacetaldehyde [periplasm] ⇌ H+ [cytosol] + Phenylacetaldehyde [cytosol] | several | - | - | -
NMN permease (periplasm) | NMN [periplasm] → NMN [cytosol] | several | - | Y7U_RS03905 | -
Orotate transport via proton symport (2 H) (periplasm) | 2 H+ [periplasm] + Orotate [periplasm] → 2 H+ [cytosol] + Orotate [cytosol] | several | - | Y7U_RS19525 | -
Phosphatidate transport via ABC system (n-C12:0, periplasm) | ATP [cytosol] + H2O [cytosol] + 1,2-didodecanoyl-sn-glycerol 3-phosphate [cytosol] → ADP [cytosol] + H+ [cytosol] + 1,2-didodecanoyl-sn-glycerol 3-phosphate [periplasm] + Phosphate [cytosol] | several | - | Y7U_RS04745 | -
Phosphatidate transport via ABC system (n-C14:0, periplasm) | ATP [cytosol] + H2O [cytosol] + 1,2-ditetradecanoyl-sn-glycerol 3-phosphate [cytosol] → ADP [cytosol] + H+ [cytosol] + 1,2-ditetradecanoyl-sn-glycerol 3-phosphate [periplasm] + Phosphate [cytosol] | several | - | Y7U_RS04745 | -
Phosphatidate transport via ABC system (n-C14:1, periplasm) | ATP [cytosol] + H2O [cytosol] + 1,2-ditetradec-7-enoyl-sn-glycerol 3-phosphate [cytosol] → ADP [cytosol] + H+ [cytosol] + 1,2-ditetradec-7-enoyl-sn-glycerol 3-phosphate [periplasm] + Phosphate [cytosol] | several | - | Y7U_RS04745 | -
Phosphatidate transport via ABC system (n-C16:0, periplasm) | ATP [cytosol] + H2O [cytosol] + 1,2-dihexadecanoyl-sn-glycerol 3-phosphate [cytosol] → ADP [cytosol] + H+ [cytosol] + 1,2-dihexadecanoyl-sn-glycerol 3-phosphate [periplasm] + Phosphate [cytosol] | several | - | Y7U_RS04745 | -
Phosphatidate transport via ABC system (n-C16:1, periplasm) | ATP [cytosol] + H2O [cytosol] + 1,2-dihexadec-9-enoyl-sn-glycerol 3-phosphate [cytosol] → ADP [cytosol] + H+ [cytosol] + 1,2-dihexadec-9-enoyl-sn-glycerol 3-phosphate [periplasm] + Phosphate [cytosol] | several | - | Y7U_RS04745 | -
Phosphatidate transport via ABC system (n-C18:0, periplasm) | ATP [cytosol] + H2O [cytosol] + 1,2-dioctadecanoyl-sn-glycerol 3-phosphate [cytosol] → ADP [cytosol] + H+ [cytosol] + 1,2-dioctadecanoyl-sn-glycerol 3-phosphate [periplasm] + Phosphate [cytosol] | several | - | Y7U_RS04745 | -
Phosphatidylethanolamine transport via ABC system (n-C12:0, periplasm) | ATP [cytosol] + H2O [cytosol] + Phosphatidylethanolamine (didodecanoyl, n-C12:0) [cytosol] → ADP [cytosol] + H+ [cytosol] + Phosphatidylethanolamine (didodecanoyl, n-C12:0) [periplasm] + Phosphate [cytosol] | several | - | Y7U_RS04745 | -
Phosphatidylethanolamine transport via ABC system (n-C14:0, periplasm) | ATP [cytosol] + H2O [cytosol] + Phosphatidylethanolamine (ditetradecanoyl, n-C14:0) [cytosol] → ADP [cytosol] + H+ [cytosol] + Phosphatidylethanolamine (ditetradecanoyl, n-C14:0) [periplasm] + Phosphate [cytosol] | several | - | Y7U_RS04745 | -
Phosphatidylethanolamine transport via ABC system (n-C14:1, periplasm) | ATP [cytosol] + H2O [cytosol] + Phosphatidylethanolamine (ditetradec-7-enoyl, n-C14:1) [cytosol] → ADP [cytosol] + H+ [cytosol] + Phosphatidylethanolamine (ditetradec-7-enoyl, n-C14:1) [periplasm] + Phosphate [cytosol] | several | - | Y7U_RS04745 | -
Phosphatidylethanolamine transport via ABC system (n-C16:0, periplasm) | ATP [cytosol] + H2O [cytosol] + Phosphatidylethanolamine (dihexadecanoyl, n-C16:0) [cytosol] → ADP [cytosol] + H+ [cytosol] + Phosphatidylethanolamine (dihexadecanoyl, n-C16:0) [periplasm] + Phosphate [cytosol] | several | - | Y7U_RS04745 | -
L-phenylalanine reversible transport via proton symport (periplasm) | H+ [periplasm] + L-Phenylalanine [periplasm] ⇌ H+ [cytosol] + L-Phenylalanine [cytosol] | several | - | Y7U_RS07735 or Y7U_RS00570 or Y7U_RS02985 | -
Protoheme transport via ABC system (periplasm) | ATP [cytosol] + H2O [cytosol] + Protoheme [cytosol] → ADP [cytosol] + H+ [cytosol] + Protoheme [periplasm] + Phosphate [cytosol] | several | 3.6.3.41 | Y7U_RS11500 and Y7U_RS11495 and Y7U_RS11490 and Y7U_RS11485 and Y7U_RS11480 | -
Propanal transport via channel (periplasm) | Propanal [cytosol] ⇌ Propanal [periplasm] | several | - | - | -
Pyridoxamine import | Pyridoxamine [periplasm] → Pyridoxamine [cytosol] | several | - | - | -
Pyridoxine import | Pyridoxine [periplasm] → Pyridoxine [cytosol] | several | - | - | -
Pyridoxal import | Pyridoxal [periplasm] → Pyridoxal [cytosol] | several | - | - | -
L-Prolinylglycine (Pro-Gly) transport via ABC system (periplasm) | ATP [cytosol] + H2O [cytosol] + L-Prolinylglycine [periplasm] → ADP [cytosol] + H+ [cytosol] + Phosphate [cytosol] + L-Prolinylglycine [cytosol] | several | - | Y7U_RS19430 and Y7U_RS19440 and Y7U_RS19445 and dppD [Y7U_RS19450] and dppF [Y7U_RS19455] | -
Na+/Propionate symporter (periplasm) | Sodium [periplasm] + Propionate (n-C3:0) [periplasm] → Sodium [cytosol] + Propionate (n-C3:0) [cytosol] | several | - | Y7U_RS05290 | -
Quinate transport (periplasm) | Quinate [periplasm] ⇌ Quinate [cytosol] | several | - | - | -
Psicoselysine transport via proton symport (periplasm) | H+ [periplasm] + Psicoselysine [periplasm] → H+ [cytosol] + Psicoselysine [cytosol] | several | - | frlA [Y7U_RS20345] | -
Pantothenate sodium symporter (periplasm) | Sodium [periplasm] + (R)-Pantothenate [periplasm] → Sodium [cytosol] + (R)-Pantothenate [cytosol] | several | - | panF [Y7U_RS16880] | -
Na+/Proline-L symporter (periplasm) | Sodium [periplasm] + L-Proline [periplasm] → Sodium [cytosol] + L-Proline [cytosol] | several | - | Y7U_RS05290 | -
L-proline reversible transport via proton symport (periplasm) | H+ [periplasm] + L-Proline [periplasm] ⇌ H+ [cytosol] + L-Proline [cytosol] | several | - | Y7U_RS21375 | -
3-phenylpropionate transport via proton symport, reversible (periplasm) | H+ [periplasm] + Phenylpropanoate [periplasm] ⇌ H+ [cytosol] + Phenylpropanoate [cytosol] | several | - | Y7U_RS13220 | -
Putrescine transport in via proton symport | H+ [periplasm] + Putrescine [periplasm] → H+ [cytosol] + Putrescine [cytosol] | several | - | Y7U_RS06805 or potE [Y7U_RS03585] | -
Putrescine/ornithine antiporter (periplasm) | Ornithine [cytosol] + Putrescine [periplasm] ⇌ Ornithine [periplasm] + Putrescine [cytosol] | several | - | potE [Y7U_RS03585] | -
Arginine/ornithine antiporter (periplasm) | L-Arginine [periplasm] + Ornithine [cytosol] ⇌ L-Arginine [cytosol] + Ornithine [periplasm] | several | - | Y7U_RS08415 | -
L-arginine transport out via proton antiport (cytoplasm to periplasm) | L-Arginine [cytosol] + H+ [periplasm] → L-Arginine [periplasm] + H+ [cytosol] | several | - | Y7U_RS15175 | -
L-arginine transport via ABC system (periplasm) | L-Arginine [periplasm] + ATP [cytosol] + H2O [cytosol] → ADP [cytosol] + L-Arginine [cytosol] + H+ [cytosol] + Phosphate [cytosol] | several | 3.6.3.21 | (Y7U_RS12100 and Y7U_RS12085 and Y7U_RS12080 and Y7U_RS12090) or (Y7U_RS04485 and Y7U_RS04470 and artM [Y7U_RS04475] and Y7U_RS04490 and Y7U_RS04480) | -
Arginine/agmatine antiport (periplasm) | Agmatine [cytosol] + L-Arginine [periplasm] ⇌ Agmatine [periplasm] + L-Arginine [cytosol] | several | - | Y7U_RS21400 | -
Ornithine transport via ABC system (periplasm) | ATP [cytosol] + H2O [cytosol] + Ornithine [periplasm] → ADP [cytosol] + H+ [cytosol] + Ornithine [cytosol] + Phosphate [cytosol] | several | 3.6.3.21 | Y7U_RS12100 and Y7U_RS12085 and Y7U_RS12080 and Y7U_RS12090 | -
Putrescine transport via ABC system (periplasm) | ATP [cytosol] + H2O [cytosol] + Putrescine [periplasm] → ADP [cytosol] + H+ [cytosol] + Phosphate [cytosol] + Putrescine [cytosol] | several | 3.6.3.31 | (Y7U_RS04440 and potG [Y7U_RS04445] and Y7U_RS04450 and Y7U_RS04455) or (potA [Y7U_RS05870] and potB [Y7U_RS05865] and potC [Y7U_RS05860] and potD [Y7U_RS05855]) or (Y7U_RS07575 and Y7U_RS07580 and Y7U_RS07585 and Y7U_RS07590) | -
L-rhamnose transport via proton symport (periplasm) | H+ [periplasm] + L-Rhamnose [periplasm] → H+ [cytosol] + L-Rhamnose [cytosol] | several | - | Y7U_RS17505 | -
D-sorbitol transport via PEP:Pyr PTS (periplasm) | Phosphoenolpyruvate [cytosol] + D-Sorbitol [periplasm] → Pyruvate [cytosol] + D-Sorbitol 6-phosphate [cytosol] | several | - | Y7U_RS12640 and Y7U_RS12645 and srlA [Y7U_RS14045] and Y7U_RS14055 and srlE [Y7U_RS14050] | -
D-ribose transport via ABC system (periplasm) | ATP [cytosol] + H2O [cytosol] + D-Ribose [periplasm] → ADP [cytosol] + H+ [cytosol] + Phosphate [cytosol] + D-Ribose [cytosol] | several | 3.6.3.17 | (Y7U_RS22005 and Y7U_RS21990 and Y7U_RS21995 and Y7U_RS22000) or (Y7U_RS18305 and Y7U_RS18295 and rbsC [Y7U_RS18300] and Y7U_RS18310) or (Y7U_RS21260 and Y7U_RS21265 and Y7U_RS21255) | -
L-serine via sodium symport (periplasm) | Sodium [periplasm] + L-Serine [periplasm] → Sodium [cytosol] + L-Serine [cytosol] | several | - | Y7U_RS16030 | -
L-serine reversible transport via proton symport (periplasm) | H+ [periplasm] + L-Serine [periplasm] ⇌ H+ [cytosol] + L-Serine [cytosol] | several | - | Y7U_RS14530 or Y7U_RS16160 | -
Thymine transport out via proton antiport (periplasm) | H+ [periplasm] + Thymine [cytosol] → H+ [cytosol] + Thymine [periplasm] | several | - | - | -
Thymidine transport in via proton symport (periplasm) | H+ [periplasm] + Thymidine [periplasm] → H+ [cytosol] + Thymidine [cytosol] | several | - | Y7U_RS12520 or Y7U_RS15380 | -
Thymidine transport in via proton symport (periplasm) | H+ [periplasm] + Thymidine [periplasm] ⇌ H+ [cytosol] + Thymidine [cytosol] | several | - | Y7U_RS12590 | -
Taurine transport via ABC system (periplasm) | ATP [cytosol] + H2O [cytosol] + Taurine [periplasm] → ADP [cytosol] + H+ [cytosol] + Phosphate [cytosol] + Taurine [cytosol] | several | 3.6.3.36 | tauA [Y7U_RS01880] and tauB [Y7U_RS01885] and Y7U_RS01890 | -
Shikimate transport in via proton symport (periplasm) | H+ [periplasm] + Shikimate [periplasm] → H+ [cytosol] + Shikimate [cytosol] | several | - | Y7U_RS10360 | -
Sulfoacetate transport via ABC system (periplasm) | ATP [cytosol] + H2O [cytosol] + Sulfoacetate [periplasm] → ADP [cytosol] + H+ [cytosol] + Phosphate [cytosol] + Sulfoacetate [cytosol] | several | - | Y7U_RS04860 and ssuB [Y7U_RS04845] and ssuC [Y7U_RS04850] | -
Sucrose transport via PEP:Pyr  (periplasm) | Phosphoenolpyruvate [cytosol] + Sucrose [periplasm] → Pyruvate [cytosol] + Sucrose 6-phosphate [cytosol] | several | - | Y7U_RS12650 and murP [Y7U_RS12710] and Y7U_RS12640 and Y7U_RS12645 | -
Thiol:disulfide reductase (DsbC) | Protein disulfide isomerase II (oxidized) [periplasm] + Fused thiol:disulfide interchange protein (reduced) [cytosol] → Protein disulfide isomerase II (reduced) [periplasm] + Fused thiol:disulfide interchange protein (oxidized) [cytosol] | several | - | Y7U_RS15030 and dipZ [Y7U_RS21520] | -
Thiamine transport via ABC system (periplasm) | ATP [cytosol] + H2O [cytosol] + Thiamin [periplasm] → ADP [cytosol] + H+ [cytosol] + Phosphate [cytosol] + Thiamin [cytosol] | several | - | tbpA [Y7U_RS00345] and thiP [Y7U_RS00340] and thiQ [Y7U_RS00335] | -
Thiol:disulfide reductase (DsbG) | Fused thiol:disulfide interchange protein (reduced) [cytosol] + Periplasmic disulfide isomerase/thiol-disulphide oxidase (oxidized) [periplasm] → Fused thiol:disulfide interchange protein (oxidized) [cytosol] + Periplasmic disulfide isomerase/thiol-disulphide oxidase (reduced) [periplasm] | several | - | dipZ [Y7U_RS21520] and dsbG [Y7U_RS03145] | -
L-tryptophan reversible transport via proton symport (periplasm) | H+ [periplasm] + L-Tryptophan [periplasm] ⇌ H+ [cytosol] + L-Tryptophan [cytosol] | several | - | Y7U_RS16375 or Y75_p3461 or Y7U_RS07735 or Y7U_RS00570 | -
L-tyrosine reversible transport via proton symport (periplasm) | H+ [periplasm] + L-Tyrosine [periplasm] ⇌ H+ [cytosol] + L-Tyrosine [cytosol] | several | - | Y7U_RS07735 or Y7U_RS10000 or Y7U_RS00570 or Y7U_RS02985 | -
Trehalose transport via PEP:Pyr PTS (periplasm) | Phosphoenolpyruvate [cytosol] + Trehalose [periplasm] → Pyruvate [cytosol] + Alpha,alpha'-Trehalose 6-phosphate [cytosol] | several | 2.7.1.69 | Y7U_RS12650 and Y7U_RS12640 and Y7U_RS12645 and Y7U_RS22050 | -
D-tartrate transport via proton symport (3 H) (periplasm) | 3 H+ [periplasm] + D-tartrate [periplasm] → 3 H+ [cytosol] + D-tartrate [cytosol] | several | - | Y7U_RS21445 | -
Xanthine reversible transport (periplasm) | Xanthine [periplasm] ⇌ Xanthine [cytosol] | several | - | - | -
Uridine transport in via proton symport (periplasm) | H+ [periplasm] + Uridine [periplasm] ⇌ H+ [cytosol] + Uridine [cytosol] | several | - | Y7U_RS12590 | -
Uridine transport in via proton symport (periplasm) | H+ [periplasm] + Uridine [periplasm] → H+ [cytosol] + Uridine [cytosol] | several | - | Y7U_RS12520 or Y7U_RS15380 | -
Xanthosine transport via proton symport (periplasm) | H+ [periplasm] + Xanthosine [periplasm] ⇌ H+ [cytosol] + Xanthosine [cytosol] | several | - | Y7U_RS12590 | -
L-valine transport via ABC system (periplasm) | ATP [cytosol] + H2O [cytosol] + L-Valine [periplasm] → ADP [cytosol] + H+ [cytosol] + Phosphate [cytosol] + L-Valine [cytosol] | several | - | livF [Y7U_RS19935] and livG [Y7U_RS19930] and Y7U_RS19920 and Y7U_RS19900 and livM [Y7U_RS19925] | -
L-valine reversible transport via proton symport (periplasm) | H+ [periplasm] + L-Valine [periplasm] ⇌ H+ [cytosol] + L-Valine [cytosol] | several | - | Y7U_RS02065 or (Y7U_RS13945 and Y7U_RS13940) | -
Urea transport via facilitate diffusion (periplasm) | Urea [periplasm] ⇌ Urea [cytosol] | several | - | Y7U_RS17405 | -
Uracil transport in via proton symport (periplasm) | H+ [periplasm] + Uracil [periplasm] → H+ [cytosol] + Uracil [cytosol] | several | - | Y7U_RS13020 | -
Uracil transport in via proton symport (periplasm) | H+ [periplasm] + Uracil [periplasm] ⇌ H+ [cytosol] + Uracil [cytosol] | several | - | Y7U_RS05240 | -
Xanthine transport in via proton symport (periplasm) | H+ [periplasm] + Xanthine [periplasm] → H+ [cytosol] + Xanthine [cytosol] | several | - | Y7U_RS18845 or Y7U_RS14970 | -
L-xylulose transport in via proton symport (periplasm) | H+ [periplasm] + L-Xylulose [periplasm] → H+ [cytosol] + L-Xylulose [cytosol] | several | - | Y7U_RS19245 and Y7U_RS19240 and Y7U_RS19235 | -
4-hydroxy-L-threonine transport | 4-Hydroxy-L-threonine [periplasm] + H+ [periplasm] ⇌ 4-Hydroxy-L-threonine [cytosol] + H+ [cytosol] | several | - | Y7U_RS16160 | -
D-xylose transport in via proton symport (periplasm) | H+ [periplasm] + D-Xylose [periplasm] → H+ [cytosol] + D-Xylose [cytosol] | several | - | xylE [Y7U_RS20950] | -
1-deoxy-d-xyluose transport | 1-deoxy-D-xylulose [periplasm] + H+ [periplasm] → 1-deoxy-D-xylulose [cytosol] + H+ [cytosol] | several | - | - | -
D-xylose transport via ABC system (periplasm) | ATP [cytosol] + H2O [cytosol] + D-Xylose [periplasm] → ADP [cytosol] + H+ [cytosol] + Phosphate [cytosol] + D-Xylose [cytosol] | several | - | xylF [Y7U_RS19305] and Y7U_RS19300 and Y7U_RS19295 | -
Phosphatidylethanolamine transport via ABC system (n-C16:1, periplasm) | ATP [cytosol] + H2O [cytosol] + Phosphatidylethanolamine (dihexadec-9enoyl, n-C16:1) [cytosol] → ADP [cytosol] + H+ [cytosol] + Phosphatidylethanolamine (dihexadec-9enoyl, n-C16:1) [periplasm] + Phosphate [cytosol] | several | - | Y7U_RS04745 | -
Phosphatidylethanolamine transport via ABC system (n-C18:0, periplasm) | ATP [cytosol] + H2O [cytosol] + Phosphatidylethanolamine (dioctadecanoyl, n-C18:0) [cytosol] → ADP [cytosol] + H+ [cytosol] + Phosphatidylethanolamine (dioctadecanoyl, n-C18:0) [periplasm] + Phosphate [cytosol] | several | - | Y7U_RS04745 | -
Phosphatidylethanolamine transport via ABC system (n-C18:1, periplasm) | ATP [cytosol] + H2O [cytosol] + Phosphatidylethanolamine (dioctadec-11-enoyl, n-C18:1) [cytosol] → ADP [cytosol] + H+ [cytosol] + Phosphatidylethanolamine (dioctadec-11-enoyl, n-C18:1) [periplasm] + Phosphate [cytosol] | several | - | Y7U_RS04745 | -
Phosphatidylglycerol transport via ABC system (n-C12:0, periplasm) | ATP [cytosol] + H2O [cytosol] + Phosphatidylglycerol (didodecanoyl, n-C12:0) [cytosol] → ADP [cytosol] + H+ [cytosol] + Phosphatidylglycerol (didodecanoyl, n-C12:0) [periplasm] + Phosphate [cytosol] | several | - | Y7U_RS04745 | -
Phosphatidylglycerol transport via ABC system (n-C14:0, periplasm) | ATP [cytosol] + H2O [cytosol] + Phosphatidylglycerol (ditetradecanoyl, n-C14:0) [cytosol] → ADP [cytosol] + H+ [cytosol] + Phosphatidylglycerol (ditetradecanoyl, n-C14:0) [periplasm] + Phosphate [cytosol] | several | - | Y7U_RS04745 | -
Phosphatidylglycerol transport via ABC system (n-C14:1, periplasm) | ATP [cytosol] + H2O [cytosol] + Phosphatidylglycerol (ditetradec-7-enoyl, n-C14:1) [cytosol] → ADP [cytosol] + H+ [cytosol] + Phosphatidylglycerol (ditetradec-7-enoyl, n-C14:1) [periplasm] + Phosphate [cytosol] | several | - | Y7U_RS04745 | -
Phosphatidylglycerol transport via ABC system (n-C16:0, periplasm) | ATP [cytosol] + H2O [cytosol] + Phosphatidylglycerol (dihexadecanoyl, n-C16:0) [cytosol] → ADP [cytosol] + H+ [cytosol] + Phosphatidylglycerol (dihexadecanoyl, n-C16:0) [periplasm] + Phosphate [cytosol] | several | - | Y7U_RS04745 | -
Phosphatidylglycerol transport via ABC system (n-C16:1, periplasm) | ATP [cytosol] + H2O [cytosol] + Phosphatidylglycerol (dihexadec-9-enoyl, n-C16:1) [cytosol] → ADP [cytosol] + H+ [cytosol] + Phosphatidylglycerol (dihexadec-9-enoyl, n-C16:1) [periplasm] + Phosphate [cytosol] | several | - | Y7U_RS04745 | -
Phosphatidylglycerol transport via ABC system (n-C18:0, periplasm) | ATP [cytosol] + H2O [cytosol] + Phosphatidylglycerol (dioctadecanoyl, n-C18:0) [cytosol] → ADP [cytosol] + H+ [cytosol] + Phosphatidylglycerol (dioctadecanoyl, n-C18:0) [periplasm] + Phosphate [cytosol] | several | - | Y7U_RS04745 | -
Phosphatidylglycerol transport via ABC system (n-C18:1, periplasm) | ATP [cytosol] + H2O [cytosol] + Phosphatidylglycerol (dioctadec-11-enoyl, n-C18:1) [cytosol] → ADP [cytosol] + H+ [cytosol] + Phosphatidylglycerol (dioctadec-11-enoyl, n-C18:1) [periplasm] + Phosphate [cytosol] | several | - | Y7U_RS04745 | -
Phosphatidylglycerophosphate transport via ABC system (n-C12:0, periplasm) | ATP [cytosol] + H2O [cytosol] + Phosphatidylglycerophosphate (didodecanoyl, n-C12:0) [cytosol] → ADP [cytosol] + H+ [cytosol] + Phosphatidylglycerophosphate (didodecanoyl, n-C12:0) [periplasm] + Phosphate [cytosol] | several | - | Y7U_RS04745 | -
Phosphatidylglycerophosphate transport via ABC system (n-C14:0, periplasm) | ATP [cytosol] + H2O [cytosol] + Phosphatidylglycerophosphate (ditetradecanoyl, n-C14:0) [cytosol] → ADP [cytosol] + H+ [cytosol] + Phosphatidylglycerophosphate (ditetradecanoyl, n-C14:0) [periplasm] + Phosphate [cytosol] | several | - | Y7U_RS04745 | -
Phosphatidylglycerophosphate transport via ABC system (n-C14:1, periplasm) | ATP [cytosol] + H2O [cytosol] + Phosphatidylglycerophosphate (ditetradec-7-enoyl, n-C14:1) [cytosol] → ADP [cytosol] + H+ [cytosol] + Phosphatidylglycerophosphate (ditetradec-7-enoyl, n-C14:1) [periplasm] + Phosphate [cytosol] | several | - | Y7U_RS04745 | -
Phosphatidylglycerophosphate transport via ABC system (n-C16:0, periplasm) | ATP [cytosol] + H2O [cytosol] + Phosphatidylglycerophosphate (dihexadecanoyl, n-C16:0) [cytosol] → ADP [cytosol] + H+ [cytosol] + Phosphatidylglycerophosphate (dihexadecanoyl, n-C16:0) [periplasm] + Phosphate [cytosol] | several | - | Y7U_RS04745 | -
Phosphatidylglycerophosphate transport via ABC system (n-C16:1, periplasm) | ATP [cytosol] + H2O [cytosol] + Phosphatidylglycerophosphate (dihexadec-9-enoyl, n-C16:1) [cytosol] → ADP [cytosol] + H+ [cytosol] + Phosphatidylglycerophosphate (dihexadec-9-enoyl, n-C16:1) [periplasm] + Phosphate [cytosol] | several | - | Y7U_RS04745 | -
Phosphatidylglycerophosphate transport via ABC system (n-C18:0, periplasm) | ATP [cytosol] + H2O [cytosol] + Phosphatidylglycerophosphate (dioctadecanoyl, n-C18:0) [cytosol] → ADP [cytosol] + H+ [cytosol] + Phosphatidylglycerophosphate (dioctadecanoyl, n-C18:0) [periplasm] + Phosphate [cytosol] | several | - | Y7U_RS04745 | -
Phosphatidylglycerophosphate transport via ABC system (n-C18:1, periplasm) | ATP [cytosol] + H2O [cytosol] + Phosphatidylglycerophosphate (dioctadec-11-enoyl, n-C18:1) [cytosol] → ADP [cytosol] + H+ [cytosol] + Phosphatidylglycerophosphate (dioctadec-11-enoyl, n-C18:1) [periplasm] + Phosphate [cytosol] | several | - | Y7U_RS04745 | -
Maltose transport via ABC system (periplasm) | ATP [cytosol] + H2O [cytosol] + Maltose [periplasm] → ADP [cytosol] + H+ [cytosol] + Maltose [cytosol] + Phosphate [cytosol] | several | 3.6.3.19 | malE [Y7U_RS20965] and malF [Y7U_RS20960] and malG [Y7U_RS20955] and Y7U_RS20975 | -
Phosphatidate transport via ABC system (n-C18:1, periplasm) | ATP [cytosol] + H2O [cytosol] + 1,2-dioctadec-11-enoyl-sn-glycerol 3-phosphate [cytosol] → ADP [cytosol] + H+ [cytosol] + 1,2-dioctadec-11-enoyl-sn-glycerol 3-phosphate [periplasm] + Phosphate [cytosol] | several | - | Y7U_RS04745 | -
2-Acyl-sn-glycero-3-phosphoethanolamine (n-C14:0) transporter via facilitated diffusion (periplasm) | 2-Acyl-sn-glycero-3-phosphoethanolamine (n-C14:0) [periplasm] → 2-Acyl-sn-glycero-3-phosphoethanolamine (n-C14:0) [cytosol] | several | - | Y7U_RS14735 | -
2-Acyl-sn-glycero-3-phosphoethanolamine (n-C14:1) transporter via facilitated diffusion (periplasm) | 2-Acyl-sn-glycero-3-phosphoethanolamine (n-C14:1) [periplasm] → 2-Acyl-sn-glycero-3-phosphoethanolamine (n-C14:1) [cytosol] | several | - | Y7U_RS14735 | -
2-Acyl-sn-glycero-3-phosphoethanolamine (n-C16:0) transporter via facilitated diffusion (periplasm) | 2-Acyl-sn-glycero-3-phosphoethanolamine (n-C16:0) [periplasm] → 2-Acyl-sn-glycero-3-phosphoethanolamine (n-C16:0) [cytosol] | several | - | Y7U_RS14735 | -
2-Acyl-sn-glycero-3-phosphoethanolamine (n-C16:1) transporter via facilitated diffusion (periplasm) | 2-Acyl-sn-glycero-3-phosphoethanolamine (n-C16:1) [periplasm] → 2-Acyl-sn-glycero-3-phosphoethanolamine (n-C16:1) [cytosol] | several | - | Y7U_RS14735 | -
2-Acyl-sn-glycero-3-phosphoethanolamine (n-C18:0) transporter via facilitated diffusion (periplasm) | 2-Acyl-sn-glycero-3-phosphoethanolamine (n-C18:0) [periplasm] → 2-Acyl-sn-glycero-3-phosphoethanolamine (n-C18:0) [cytosol] | several | - | Y7U_RS14735 | -
2-Acyl-sn-glycero-3-phosphoethanolamine (n-C18:1) transporter via facilitated diffusion (periplasm) | 2-Acyl-sn-glycero-3-phosphoethanolamine (n-C18:1) [periplasm] → 2-Acyl-sn-glycero-3-phosphoethanolamine (n-C18:1) [cytosol] | several | - | Y7U_RS14735 | -
2-Acyl-sn-glycero-3-phosphoglycerol (n-C12:0) transporter via facilitated diffusion (periplasm) | 2-Acyl-sn-glycero-3-phosphoglycerol (n-C12:0) [periplasm] → 2-Acyl-sn-glycero-3-phosphoglycerol (n-C12:0) [cytosol] | several | - | Y7U_RS14735 | -
2-Acyl-sn-glycero-3-phosphoglycerol (n-C14:0) transporter via facilitated diffusion (periplasm) | 2-Acyl-sn-glycero-3-phosphoglycerol (n-C14:0) [periplasm] → 2-Acyl-sn-glycero-3-phosphoglycerol (n-C14:0) [cytosol] | several | - | Y7U_RS14735 | -
2-Acyl-sn-glycero-3-phosphoglycerol (n-C14:1) transporter via facilitated diffusion (periplasm) | 2-Acyl-sn-glycero-3-phosphoglycerol (n-C14:1) [periplasm] → 2-Acyl-sn-glycero-3-phosphoglycerol (n-C14:1) [cytosol] | several | - | Y7U_RS14735 | -
2-Acyl-sn-glycero-3-phosphoglycerol (n-C16:0) transporter via facilitated diffusion (periplasm) | 2-Acyl-sn-glycero-3-phosphoglycerol (n-C16:0) [periplasm] → 2-Acyl-sn-glycero-3-phosphoglycerol (n-C16:0) [cytosol] | several | - | Y7U_RS14735 | -
2-Acyl-sn-glycero-3-phosphoglycerol (n-C16:1) transporter via facilitated diffusion (periplasm) | 2-Acyl-sn-glycero-3-phosphoglycerol (n-C16:1) [periplasm] → 2-Acyl-sn-glycero-3-phosphoglycerol (n-C16:1) [cytosol] | several | - | Y7U_RS14735 | -
2-Acyl-sn-glycero-3-phosphoglycerol (n-C18:0) transporter via facilitated diffusion (periplasm) | 2-Acyl-sn-glycero-3-phosphoglycerol (n-C18:0) [periplasm] → 2-Acyl-sn-glycero-3-phosphoglycerol (n-C18:0) [cytosol] | several | - | Y7U_RS14735 | -
L-proline transport via ABC system (periplasm) | ATP [cytosol] + H2O [cytosol] + L-Proline [periplasm] → ADP [cytosol] + H+ [cytosol] + Phosphate [cytosol] + L-Proline [cytosol] | several | - | Y7U_RS13920 and Y7U_RS13925 and proX [Y7U_RS13930] | -
2-Acyl-sn-glycero-3-phosphoglycerol (n-C18:1) transporter via facilitated diffusion (periplasm) | 2-Acyl-sn-glycero-3-phosphoglycerol (n-C18:1) [periplasm] → 2-Acyl-sn-glycero-3-phosphoglycerol (n-C18:1) [cytosol] | several | - | Y7U_RS14735 | -
Carnitine/butyrobetaine antiporter (periplasm) | L-Carnitine [periplasm] + Gamma-butyrobetaine [cytosol] → L-Carnitine [cytosol] + Gamma-butyrobetaine [periplasm] | several | - | Y7U_RS00210 | -
Cytosine transport in via proton symport (periplasm) | Cytosine [periplasm] + H+ [periplasm] → Cytosine [cytosol] + H+ [cytosol] | several | - | codB [Y7U_RS01735] | -
Cyanate transport via proton symport (periplasm) | Cyanate [periplasm] + H+ [periplasm] → Cyanate [cytosol] + H+ [cytosol] | several | - | cynX [Y7U_RS01760] | -
D-lactate transport via proton symport (periplasm) | H+ [periplasm] + D-Lactate [periplasm] ⇌ H+ [cytosol] + D-Lactate [cytosol] | several | - | Y7U_RS15435 | -
2-dehydro-3-deoxy-D-gluconate transport via proton symport, reversible (periplasm) | 2-Dehydro-3-deoxy-D-gluconate [periplasm] + H+ [periplasm] ⇌ 2-Dehydro-3-deoxy-D-gluconate [cytosol] + H+ [cytosol] | several | - | Y7U_RS17490 | -
L-arabinose transport via ABC system (periplasm) | L-Arabinose [periplasm] + ATP [cytosol] + H2O [cytosol] → ADP [cytosol] + L-Arabinose [cytosol] + H+ [cytosol] + Phosphate [cytosol] | several | 3.6.3.17 | Y7U_RS09965 and araG [Y7U_RS09960] and araH [Y7U_RS09955] | -
L-arabinose transport via proton symport (periplasm) | L-Arabinose [periplasm] + H+ [periplasm] ⇌ L-Arabinose [cytosol] + H+ [cytosol] | several | - | Y7U_RS14765 | -
L-arabinose transport via proton antiport (periplasm) | L-Arabinose [cytosol] + H+ [periplasm] → L-Arabinose [periplasm] + H+ [cytosol] | several | - | Y7U_RS08025 | -
Citrate transport out via proton antiport (periplasm) | Citrate [cytosol] + H+ [periplasm] → Citrate [periplasm] + H+ [cytosol] | several | - | - | -
Citrate transport via succinate antiport (periplasm) | Citrate [periplasm] + Succinate [cytosol] → Citrate [cytosol] + Succinate [periplasm] | several | - | Y7U_RS03185 | -
Succinate transport via proton symport (2 H) (periplasm) | 2 H+ [periplasm] + Succinate [periplasm] → 2 H+ [cytosol] + Succinate [cytosol] | several | - | Y7U_RS19525 | -
Succinate transport out via proton antiport (periplasm) | H+ [periplasm] + Succinate [cytosol] → H+ [cytosol] + Succinate [periplasm] | several | - | - | -
Succintate transport via proton symport (3 H) (periplasm) | 3 H+ [periplasm] + Succinate [periplasm] → 3 H+ [cytosol] + Succinate [cytosol] | several | - | Y7U_RS21445 or Y7U_RS21530 | -
Succinate:aspartate antiporter (periplasm) | L-Aspartate [periplasm] + Succinate [cytosol] → L-Aspartate [cytosol] + Succinate [periplasm] | several | - | Y7U_RS21530 or Y7U_RS21445 or Y75_p0610 | - Closed in the default model.
Tartrate/succinate antiporter (periplasm) | Succinate [cytosol] + L-tartrate [periplasm] ⇌ Succinate [periplasm] + L-tartrate [cytosol] | several | - | Y7U_RS15895 | -
Succinate:fumarate antiporter (periplasm) | Fumarate [periplasm] + Succinate [cytosol] → Fumarate [cytosol] + Succinate [periplasm] | several | - | Y7U_RS21445 or Y75_p0610 or Y7U_RS21530 | - Closed in the default model.
Succinate:malate antiporter (periplasm) | L-Malate [periplasm] + Succinate [cytosol] → L-Malate [cytosol] + Succinate [periplasm] | several | - | Y7U_RS21530 or Y7U_RS21445 or Y75_p0610 | - Closed in the default model.
L-malate transport out via proton antiport (periplasm) | H+ [periplasm] + L-Malate [cytosol] → H+ [cytosol] + L-Malate [periplasm] | several | - | - | -
Malate transport via proton symport (2 H) (periplasm) | 2 H+ [periplasm] + L-Malate [periplasm] → 2 H+ [cytosol] + L-Malate [cytosol] | several | - | Y7U_RS19525 | -
Malate transport via proton symport (3 H) (periplasm) | 3 H+ [periplasm] + L-Malate [periplasm] → 3 H+ [cytosol] + L-Malate [cytosol] | several | - | Y7U_RS21445 or Y7U_RS21530 | -
Succinate:D-tartrate antiporter (periplasm) | Succinate [cytosol] + D-tartrate [periplasm] → Succinate [periplasm] + D-tartrate [cytosol] | several | - | Y7U_RS21445 | - Closed in the default model.
L-cysteine uptake via ABC system (periplasm) | ATP [cytosol] + L-Cysteine [periplasm] + H2O [cytosol] → ADP [cytosol] + L-Cysteine [cytosol] + H+ [cytosol] + Phosphate [cytosol] | several | 3.6.3.21 | - | -
L-cysteine export via facilitated transport | L-Cysteine [cytosol] → L-Cysteine [periplasm] | several | - | Y7U_RS13455 or Y7U_RS08050 | -
L-cysteine export via ABC system (cytoplasm to periplasm) | ATP [cytosol] + L-Cysteine [cytosol] + H2O [cytosol] → ADP [cytosol] + L-Cysteine [periplasm] + H+ [cytosol] + Phosphate [cytosol] | several | 3.6.3.21 | Y7U_RS04605 and Y7U_RS04610 | -
D-carnitine transport via ABC system (periplasm) | ATP [cytosol] + D-Carnitine [periplasm] + H2O [cytosol] → ADP [cytosol] + D-Carnitine [cytosol] + H+ [cytosol] + Phosphate [cytosol] | several | - | Y7U_RS13920 and Y7U_RS13925 and proX [Y7U_RS13930] | -
D-carnitine outward transport (H+ antiport) | D-Carnitine [periplasm] + H+ [periplasm] ⇌ D-Carnitine [cytosol] + H+ [cytosol] | several | - | Y7U_RS21375 | -
L-carnitine/D-carnitine antiporter (periplasm) | D-Carnitine [cytosol] + L-Carnitine [periplasm] → D-Carnitine [periplasm] + L-Carnitine [cytosol] | several | - | Y7U_RS00210 | -
Lysine/Cadaverine antiporter (periplasm) | 1,5-Diaminopentane [cytosol] + H+ [periplasm] + L-Lysine [periplasm] → 1,5-Diaminopentane [periplasm] + H+ [cytosol] + L-Lysine [cytosol] | several | - | cadB [Y7U_RS21500] | -
L-lysine transport out via proton antiport (cytoplasm to periplasm) | H+ [periplasm] + L-Lysine [cytosol] → H+ [cytosol] + L-Lysine [periplasm] | several | - | Y7U_RS15175 | -
L-lysine transport via ABC system (periplasm) | ATP [cytosol] + H2O [cytosol] + L-Lysine [periplasm] → ADP [cytosol] + H+ [cytosol] + L-Lysine [cytosol] + Phosphate [cytosol] | several | 3.6.3.21 | Y7U_RS12100 and Y7U_RS12085 and Y7U_RS12080 and Y7U_RS12090 | -
L-lysine transport in via proton symport (periplasm) | H+ [periplasm] + L-Lysine [periplasm] → H+ [cytosol] + L-Lysine [cytosol] | several | - | Y7U_RS11270 | -
Formate transport via proton symport (uptake only, periplasm) | Formate [periplasm] + H+ [periplasm] → Formate [cytosol] + H+ [cytosol] | several | - | Y7U_RS04695 or Y7U_RS12995 | -
Formate transport via diffusion (cytoplasm to periplasm) | Formate [cytosol] → Formate [periplasm] | several | - | Y7U_RS04695 or Y7U_RS12995 | -
Glutathione export via ABC system (cytoplasm to periplasm) | ATP [cytosol] + Reduced glutathione [cytosol] + H2O [cytosol] → ADP [cytosol] + Reduced glutathione [periplasm] + H+ [cytosol] + Phosphate [cytosol] | several | - | Y7U_RS04605 and Y7U_RS04610 | -
Reduced glutathione via ABC system (periplasm) | ATP [cytosol] + Reduced glutathione [periplasm] + H2O [cytosol] → ADP [cytosol] + Reduced glutathione [cytosol] + H+ [cytosol] + Phosphate [cytosol] | several | - | Y7U_RS04310 and Y7U_RS04315 and Y7U_RS04320 and Y7U_RS04325 | -
Lactose transport via proton symport (periplasm) | H+ [periplasm] + Lactose [periplasm] ⇌ H+ [cytosol] + Lactose [cytosol] | several | - | lacY [Y7U_RS01770] | -
Lactose transport via proton aniport (periplasm) | H+ [periplasm] + Lactose [cytosol] → H+ [cytosol] + Lactose [periplasm] | several | - | Y7U_RS11340 or Y7U_RS00360 or Y7U_RS08025 | -
Melibiose transport in via antiport (periplasm) | H+ [periplasm] + Melibiose [cytosol] → H+ [cytosol] + Melibiose [periplasm] | several | - | Y7U_RS08025 | -
Melibiose transport in via symport (periplasm) | H+ [periplasm] + Melibiose [periplasm] → H+ [cytosol] + Melibiose [cytosol] | several | - | Y7U_RS21430 | -
L-threonine transport via ABC system (periplasm) | ATP [cytosol] + H2O [cytosol] + L-Threonine [periplasm] → ADP [cytosol] + H+ [cytosol] + Phosphate [cytosol] + L-Threonine [cytosol] | several | - | livF [Y7U_RS19935] and livG [Y7U_RS19930] and Y7U_RS19920 and Y7U_RS19900 and livM [Y7U_RS19925] | -
L-threonine reversible transport via proton symport (periplasm) | H+ [periplasm] + L-Threonine [periplasm] ⇌ H+ [cytosol] + L-Threonine [cytosol] | several | - | Y7U_RS16160 | -
L-threonine efflux transport via proton antiport (periplasm) | H+ [periplasm] + L-Threonine [cytosol] → H+ [cytosol] + L-Threonine [periplasm] | several | - | Y7U_RS04230 or Y7U_RS17940 | -
L-threonine  via sodium symport (periplasm) | Sodium [periplasm] + L-Threonine [periplasm] → Sodium [cytosol] + L-Threonine [cytosol] | several | - | Y7U_RS16030 | -
Spermidine transport via ABC system (periplasm) | ATP [cytosol] + H2O [cytosol] + Spermidine [periplasm] → ADP [cytosol] + H+ [cytosol] + Phosphate [cytosol] + Spermidine [cytosol] | several | 3.6.3.31 | (potA [Y7U_RS05870] and potB [Y7U_RS05865] and potC [Y7U_RS05860] and potD [Y7U_RS05855]) or (Y7U_RS07575 and Y7U_RS07580 and Y7U_RS07585 and Y7U_RS07590) | -
Spermidine transport out via proton antiport (periplasm) | H+ [periplasm] + Spermidine [cytosol] → H+ [cytosol] + Spermidine [periplasm] | several | - | Y7U_RS08385 and Y7U_RS08390 | -
D-arabinose transport via proton symport (periplasm) | D Arabinose [periplasm] + H+ [periplasm] ⇌ D Arabinose [cytosol] + H+ [cytosol] | several | - | Y7U_RS14765 | -
D-arabinose transport via proton antiport (periplasm) | D Arabinose [cytosol] + H+ [periplasm] → D Arabinose [periplasm] + H+ [cytosol] | several | - | Y7U_RS08025 | -
D-arabinose transport via ABC system (periplasm) | D Arabinose [periplasm] + ATP [cytosol] + H2O [cytosol] → ADP [cytosol] + D Arabinose [cytosol] + H+ [cytosol] + Phosphate [cytosol] | several | - | Y7U_RS09965 and araG [Y7U_RS09960] and araH [Y7U_RS09955] | -

Subsystem: Transport, Inner Membrane